Reaction: H2O + GTP + tRNA(Phe) + Poly(U) <-> Phosphate + GDP + tRNA(Phe) + Poly(phenylalanine) (SABIO-RK)

Saccharomyces cerevisiae: enzyme, TEF1 (P02994). Source: Site-directed mutagenesis of yeast eEF1A. Viable mutants with altered nucleotide specificity (PMID 9786872).
  GTP + tRNA(Phe) + H2O + Poly(U) => Poly(phenylalanine) + tRNA(Phe) + Phosphate + GDP
  H2O + GTP + Poly(U) + tRNA(Phe) => tRNA(Phe) + GDP + Phosphate + Poly(phenylalanine)
  H2O + tRNA(Phe) + GTP + Poly(U) => GDP + Phosphate + Poly(phenylalanine) + tRNA(Phe)
  H2O + tRNA(Phe) + GTP + Poly(U) => Phosphate + Poly(phenylalanine) + GDP + tRNA(Phe)
  Poly(U) + tRNA(Phe) + GTP + H2O => Poly(phenylalanine) + tRNA(Phe) + GDP + Phosphate
  tRNA(Phe) + GTP + H2O + Poly(U) => GDP + Poly(phenylalanine) + tRNA(Phe) + Phosphate